Ndp mouse PMID:22394677
Organism: Mus musculus
Type: Gene Ontology causal activity model

Activities:
1. activity of Ndp [mutant phenotype: PMID 22394677]
   occurs in: retina [PMID 22394677]
   is causally upstream of or within cell population proliferation [mutant phenotype: PMID 22394677]
2. activity of Ndp [mutant phenotype: PMID 22394677]
   is causally upstream of or within retinal blood vessel morphogenesis [mutant phenotype: PMID 22394677]
3. activity of Ndp [mutant phenotype: PMID 22394677]
   is causally upstream of or within gene expression [mutant phenotype: PMID 22394677]
4. activity of Ndp [mutant phenotype: PMID 22394677]
   is causally upstream of or within mitotic cell cycle [mutant phenotype: PMID 22394677]

Gene products: Ndp